Organism: Homo sapiens

Regulation collected from pathway and interaction resources:
1. SIGLEC8 (Sialic acid-binding Ig-like lectin 8) acts on [this gene product] [Cellinker; PMID 32589946]
2. AR (Androgen receptor) regulates transcription of [this gene product] [HTRIdb; PMID 20610535]
3. FOXP3 (Forkhead box protein P3) regulates transcription of [this gene product] [HTRIdb; PMID 20554955]

Intercellular roles and location: adhesion, cell adhesion, cell surface, intracellular, plasma membrane, plasma membrane transmembrane, transmembrane, transmembrane predicted

Target: KIAA0319L
Identifier: Q8IZA0
Protein name: Dyslexia-associated protein KIAA0319-like protein